mono-(2-ethylhexyl)phthalate (part 5 of 5)
Homo sapiens, Comparative Toxicogenomics Database, MeSH C016599

- mono-(2-ethylhexyl)phthalate results in increased iron import into cell, in Kidney Tubules, Proximal, Cell Line (PMID 36696656)
- zinc protoporphyrin inhibits the reaction [mono-(2-ethylhexyl)phthalate results in increased iron import into cell], in Kidney Tubules, Proximal, Cell Line (PMID 36696656)
- mono-(2-ethylhexyl)phthalate affects lactate metabolic process, in Adipocytes (PMID 22017230)
- [mono-(2-ethylhexyl)phthalate affects lactate metabolic process] which results in decreased abundance of Lactic Acid, in Adipocytes, Intracellular Space (PMID 22017230)
- mono-(2-ethylhexyl)phthalate affects learning (PMID 24978879)
- gingerol inhibits the reaction [[mono-(2-ethylhexyl)phthalate affects lipid catabolic process] which results in increased abundance of Malondialdehyde], in Human Umbilical Vein Endothelial Cells (PMID 28988496)
- mono-(2-ethylhexyl)phthalate affects lipid catabolic process, in Human Umbilical Vein Endothelial Cells (PMID 28988496)
- [mono-(2-ethylhexyl)phthalate affects lipid catabolic process] which results in increased abundance of Malondialdehyde, in Human Umbilical Vein Endothelial Cells (PMID 28988496)
- mono-(2-ethylhexyl)phthalate affects lipid droplet formation, in Placenta, Trophoblasts, Cells, Cultured (PMID 30810372)
- mono-(2-ethylhexyl)phthalate results in increased lipid droplet formation, in Hep G2 Cells (PMID 31004931)
- mono-(2-ethylhexyl)phthalate results in increased lipid oxidation, in Human Umbilical Vein Endothelial Cells (PMID 24836450)
- [mono-(2-ethylhexyl)phthalate results in increased lipid oxidation] which results in increased abundance of Malondialdehyde, in Human Umbilical Vein Endothelial Cells (PMID 24836450)
- [[Polystyrenes results in increased abundance of Microplastics] which affects metabolic process] which results in increased abundance of mono-(2-ethylhexyl)phthalate, in Liver, Epithelial Cells, Cell Line, Transformed (PMID 38065500)
- [[Diethylhexyl Phthalate results in increased abundance of mono-(2-ethylhexyl)phthalate] which affects miRNA transport] which affects the expression of MIR106B, in Follicular Fluid, Extracellular Vesicles (PMID 30481674)
- [[Diethylhexyl Phthalate results in increased abundance of mono-(2-ethylhexyl)phthalate] which affects miRNA transport] which affects the expression of MIR15B, in Follicular Fluid, Extracellular Vesicles (PMID 30481674)
- [[Diethylhexyl Phthalate results in increased abundance of mono-(2-ethylhexyl)phthalate] which affects miRNA transport] which affects the expression of MIR374A, in Follicular Fluid, Extracellular Vesicles (PMID 30481674)
- [mono-(2-ethylhexyl)phthalate affects regulation of mitochondrial membrane potential] which results in increased mitochondrial depolarization, in Human Umbilical Vein Endothelial Cells, Mitochondria (PMID 24836450)
- mono-(2-ethylhexyl)phthalate results in increased mitochondrial depolarization, in Human Umbilical Vein Endothelial Cells, Mitochondria (PMID 24836450)
- mono-(2-ethylhexyl)phthalate affects mRNA methylation, in Induced Pluripotent Stem Cells, Endothelial Cells (PMID 36314267)
- mono-(2-ethylhexyl)phthalate affects NADP metabolic process, in Adipocytes (PMID 22017230)
- [mono-(2-ethylhexyl)phthalate affects NADP metabolic process] which results in increased abundance of NAD, in Adipocytes (PMID 22017230)
- mono-(2-ethylhexyl)phthalate results in increased negative regulation of cell population proliferation, in Hep G2 Cells (PMID 31228551)
- mono-(2-ethylhexyl)phthalate results in increased negative regulation of cell population proliferation, in Placenta, Cell Line, Tumor (PMID 31771930)
- [monoethyl phthalate co-treated with mono-(2-ethylhexyl)phthalate co-treated with monobutyl phthalate co-treated with mono-isobutyl phthalate co-treated with monoisononylphthalate co-treated with mono-benzyl phthalate] results in increased negative regulation of cellular metabolic process, in Prostate, Epithelial Cells, Cell Line, Tumor (PMID 35861251)
- [monoethyl phthalate co-treated with mono-(2-ethylhexyl)phthalate co-treated with monobutyl phthalate co-treated with mono-isobutyl phthalate co-treated with monoisononylphthalate co-treated with mono-benzyl phthalate] results in increased negative regulation of cellular metabolic process, in Prostate, Epithelial Cells, Cell Line, Transformed (PMID 35861251)
- [Diethylhexyl Phthalate results in increased abundance of mono-(2-ethylhexyl)phthalate] which results in increased negative regulation of flagellated sperm motility, in Semen, Spermatozoa (PMID 24140385)
- mono-(2-ethylhexyl)phthalate results in increased negative regulation of glutathione biosynthetic process, in Kidney Tubules, Proximal, Cell Line (PMID 36696656)
- zinc protoporphyrin inhibits the reaction [mono-(2-ethylhexyl)phthalate results in increased negative regulation of glutathione biosynthetic process], in Kidney Tubules, Proximal, Cell Line (PMID 36696656)
- mono-(2-ethylhexyl)phthalate results in increased negative regulation of glycogen biosynthetic process, in Hep G2 Cells (PMID 31228551)
- mono-(2-ethylhexyl)phthalate results in increased negative regulation of insulin secretion involved in cellular response to glucose stimulus, in Pancreas, Insulin-Secreting Cells, Cell Line (PMID 38048874)
- [mono-(2-ethylhexyl)phthalate co-treated with Carbonyl Cyanide m-Chlorophenyl Hydrazone] results in increased negative regulation of mitochondrial membrane potential, in Bone Marrow, Epithelial Cells, Cell Line, Tumor, HeLa Cells (PMID 33161305)
- mono-(2-ethylhexyl)phthalate results in increased negative regulation of mitochondrial membrane potential, in Thyroid Epithelial Cells, Cell Line, Transformed (PMID 36005737)
- mono-(2-ethylhexyl)phthalate results in increased negative regulation of mitochondrial membrane potential, in Heart, Heart Ventricles, Myocytes, Cardiac, Cell Line (PMID 33029813)
- mono-(2-ethylhexyl)phthalate results in increased negative regulation of ovarian follicle development, in Ovarian Follicle (PMID 38685446)
- mono-(2-ethylhexyl)phthalate results in increased negative regulation of protein serine/threonine kinase activity, in Endothelial Cells, Tumor Cells, Cultured (PMID 31351048)
- [mono-(2-ethylhexyl)phthalate results in increased negative regulation of protein serine/threonine kinase activity] which results in decreased phosphorylation of and results in increased stability of YAP1 protein, in Endothelial Cells, Tumor Cells, Cultured (PMID 31351048)
- mono-(2-ethylhexyl)phthalate results in increased negative regulation of reactive oxygen species biosynthetic process, in Endothelial Cells, Tumor Cells, Cultured (PMID 31351048)
- mono-(2-ethylhexyl)phthalate results in increased negative regulation of superoxide dismutase activity, in Embryo, Mammalian, Kidney, Cell Line, Transformed (PMID 33120273)
- [Diethylhexyl Phthalate results in increased abundance of mono-(2-ethylhexyl)phthalate] which results in increased negative regulation of testosterone biosynthetic process, in Plasma (PMID 24140385)
- 4-phenylbutyric acid inhibits the reaction [mono-(2-ethylhexyl)phthalate results in increased negative regulation of thyroid hormone generation], in Thyroid Epithelial Cells, Cell Line, Transformed (PMID 36005737)
- 4-phenylbutyric acid inhibits the reaction [[mono-(2-ethylhexyl)phthalate results in increased negative regulation of thyroid hormone generation] which results in decreased secretion of Thyroxine], in Thyroid Epithelial Cells, Cell Line, Transformed (PMID 36005737)
- 4-phenylbutyric acid inhibits the reaction [[mono-(2-ethylhexyl)phthalate results in increased negative regulation of thyroid hormone generation] which results in decreased secretion of Triiodothyronine], in Thyroid Epithelial Cells, Cell Line, Transformed (PMID 36005737)
- [[Diethylhexyl Phthalate results in increased abundance of mono-(2-ethylhexyl)phthalate] which affects negative regulation of thyroid hormone generation] which results in decreased secretion of and results in decreased abundance of Thyroxine, in Serum (PMID 38042133)
- [[Diethylhexyl Phthalate results in increased abundance of mono-(2-ethylhexyl)phthalate] which affects negative regulation of thyroid hormone generation] which results in decreased secretion of and results in decreased abundance of Triiodothyronine, in Serum (PMID 38042133)
- [[Diethylhexyl Phthalate results in increased abundance of mono-(2-ethylhexyl)phthalate] which affects negative regulation of thyroid hormone generation] which results in decreased secretion of TRH protein, in Serum (PMID 38042133)
- ESR1 affects the reaction [[mono-(2-ethylhexyl)phthalate results in increased negative regulation of thyroid hormone generation] which results in decreased secretion of and results in decreased abundance of Thyroxine], in Thyroid Epithelial Cells, Cell Line (PMID 38042133)
- ESR1 affects the reaction [[mono-(2-ethylhexyl)phthalate results in increased negative regulation of thyroid hormone generation] which results in decreased secretion of and results in decreased abundance of Triiodothyronine], in Thyroid Epithelial Cells, Cell Line (PMID 38042133)
- mono-(2-ethylhexyl)phthalate results in increased negative regulation of thyroid hormone generation, in Thyroid Epithelial Cells, Cell Line, Transformed (PMID 36005737)
- [mono-(2-ethylhexyl)phthalate results in increased negative regulation of thyroid hormone generation] which results in decreased secretion of Thyroxine, in Thyroid Epithelial Cells, Cell Line, Transformed (PMID 36005737)
- [mono-(2-ethylhexyl)phthalate results in increased negative regulation of thyroid hormone generation] which results in decreased secretion of Triiodothyronine, in Thyroid Epithelial Cells, Cell Line, Transformed (PMID 36005737)
- mono-(2-ethylhexyl)phthalate results in decreased oocyte maturation, in Oocytes (PMID 26545148)
- mono-(2-ethylhexyl)phthalate results in increased ovarian follicle atresia, in Ovarian Follicle (PMID 38685446)
- [bisphenol A co-treated with mono-(2-ethylhexyl)phthalate co-treated with mono-benzyl phthalate co-treated with monobutyl phthalate] results in decreased phagocytosis, in Monocytes, Cell Line (PMID 30398665)
- mono-(2-ethylhexyl)phthalate affects phospholipid metabolic process, in Adipocytes (PMID 22017230)
- [mono-(2-ethylhexyl)phthalate affects phospholipid metabolic process] which results in decreased abundance of Glycerylphosphorylcholine, in Adipocytes (PMID 22017230)
- FOXO3 protein inhibits the reaction [mono-(2-ethylhexyl)phthalate results in increased positive regulation of apoptotic process], in Heart, Heart Ventricles, Myocytes, Cardiac, Cell Line (PMID 33029813)
- [mono-(2-ethylhexyl)phthalate co-treated with Carbonyl Cyanide m-Chlorophenyl Hydrazone] results in increased positive regulation of apoptotic process, in HeLa Cells (PMID 33161305)
- mono-(2-ethylhexyl)phthalate inhibits the reaction [Hydrogen Peroxide results in increased positive regulation of apoptotic process], in Endothelial Cells, Tumor Cells, Cultured (PMID 31351048)
- mono-(2-ethylhexyl)phthalate results in increased positive regulation of apoptotic process, in Hep G2 Cells (PMID 31228551)
- mono-(2-ethylhexyl)phthalate results in increased positive regulation of apoptotic process, in Endometrium (PMID 33159713)
- mono-(2-ethylhexyl)phthalate results in increased positive regulation of apoptotic process, in Thyroid Gland, Thyroid Epithelial Cells, Cell Line, Transformed (PMID 38522500)
- mono-(2-ethylhexyl)phthalate results in increased positive regulation of apoptotic process, in Heart, Heart Ventricles, Myocytes, Cardiac, Cell Line (PMID 33029813)
- RAP1A protein promotes the reaction [mono-(2-ethylhexyl)phthalate results in increased positive regulation of apoptotic process], in Thyroid Gland, Thyroid Epithelial Cells, Cell Line, Transformed (PMID 38522500)
- mono-(2-ethylhexyl)phthalate results in increased positive regulation of autophagy, in Thyroid Gland, Thyroid Epithelial Cells, Cell Line, Transformed (PMID 38522500)
- RAP1A protein promotes the reaction [mono-(2-ethylhexyl)phthalate results in increased positive regulation of autophagy], in Thyroid Gland, Thyroid Epithelial Cells, Cell Line, Transformed (PMID 38522500)
- mono-(2-ethylhexyl)phthalate results in increased positive regulation of base-excision repair, in Embryo, Mammalian, Kidney, Cell Line, Transformed (PMID 33120273)
- [mono-(2-ethylhexyl)phthalate co-treated with Carbonyl Cyanide m-Chlorophenyl Hydrazone] results in increased positive regulation of cell death, in HeLa Cells (PMID 33161305)
- [[mono-(2-ethylhexyl)phthalate co-treated with Carbonyl Cyanide m-Chlorophenyl Hydrazone] results in increased positive regulation of mitophagy] which results in increased positive regulation of cell death, in Bone Marrow, Epithelial Cells, Cell Line, Tumor, HeLa Cells (PMID 33161305)
- mono-(2-ethylhexyl)phthalate results in increased positive regulation of cell death, in Prostate, Cell Line, Tumor (PMID 26710974)
- PINK1 protein promotes the reaction [[mono-(2-ethylhexyl)phthalate co-treated with Carbonyl Cyanide m-Chlorophenyl Hydrazone] results in increased positive regulation of cell death], in HeLa Cells (PMID 33161305)
- PINK1 protein promotes the reaction [PRKN protein promotes the reaction [[mono-(2-ethylhexyl)phthalate co-treated with Carbonyl Cyanide m-Chlorophenyl Hydrazone] results in increased positive regulation of cell death]], in HeLa Cells (PMID 33161305)
- PRKN protein promotes the reaction [[mono-(2-ethylhexyl)phthalate co-treated with Carbonyl Cyanide m-Chlorophenyl Hydrazone] results in increased positive regulation of cell death], in HeLa Cells (PMID 33161305)
- AHR protein promotes the reaction [mono-(2-ethylhexyl)phthalate results in increased positive regulation of cell migration], in MCF-7 Cells (PMID 33027880)
- AHR protein promotes the reaction [[Tetrachlorodibenzodioxin co-treated with mono-(2-ethylhexyl)phthalate] results in increased positive regulation of cell migration], in MCF-7 Cells (PMID 33027880)
- mono-(2-ethylhexyl)phthalate affects positive regulation of cell migration, in Embryonic Structures, Testis, Cell Line, Tumor (PMID 22321834)
- mono-(2-ethylhexyl)phthalate results in increased positive regulation of cell migration, in Ovary, Cell Line, Tumor (PMID 34380243)
- mono-(2-ethylhexyl)phthalate results in increased positive regulation of cell migration, in MCF-7 Cells (PMID 33027880)
- [monoethyl phthalate co-treated with mono-(2-ethylhexyl)phthalate co-treated with monobutyl phthalate co-treated with mono-isobutyl phthalate co-treated with monoisononylphthalate co-treated with mono-benzyl phthalate] results in increased positive regulation of cell migration, in Prostate, Epithelial Cells, Cell Line, Tumor (PMID 35861251)
- [monoethyl phthalate co-treated with mono-(2-ethylhexyl)phthalate co-treated with monobutyl phthalate co-treated with mono-isobutyl phthalate co-treated with monoisononylphthalate co-treated with mono-benzyl phthalate] results in increased positive regulation of cell migration, in Prostate, Epithelial Cells, Cell Line, Transformed (PMID 35861251)
- PIK3CA protein promotes the reaction [mono-(2-ethylhexyl)phthalate results in increased positive regulation of cell migration], in Ovary, Cell Line, Tumor (PMID 34380243)
- [SB 3CT compound results in decreased activity of MMP2 protein] inhibits the reaction [mono-(2-ethylhexyl)phthalate affects positive regulation of cell migration], in Embryonic Structures, Testis, Cell Line, Tumor (PMID 22321834)
- Tetrachlorodibenzodioxin inhibits the reaction [mono-(2-ethylhexyl)phthalate results in increased positive regulation of cell migration], in MCF-7 Cells (PMID 33027880)
- mono-(2-ethylhexyl)phthalate results in decreased positive regulation of cell population proliferation, in Endometrium (PMID 33159713)
- mono-(2-ethylhexyl)phthalate results in increased positive regulation of cell population proliferation, in Endothelial Cells, Tumor Cells, Cultured (PMID 31351048)
- mono-(2-ethylhexyl)phthalate results in increased positive regulation of cell population proliferation, in Induced Pluripotent Stem Cells, Endothelial Cells (PMID 36314267)
- YAP1 promotes the reaction [mono-(2-ethylhexyl)phthalate results in increased positive regulation of cell population proliferation], in Endothelial Cells, Tumor Cells, Cultured (PMID 31351048)
- [bisphenol A co-treated with mono-(2-ethylhexyl)phthalate co-treated with mono-benzyl phthalate co-treated with monobutyl phthalate] results in increased positive regulation of cytokine production involved in inflammatory response, in Monocytes, Cell Line (PMID 30398665)
- mono-(2-ethylhexyl)phthalate results in increased positive regulation of cytosolic calcium ion concentration, in Thyroid Epithelial Cells, Cell Line, Transformed (PMID 36005737)
- PIK3CA protein promotes the reaction [mono-(2-ethylhexyl)phthalate results in increased positive regulation of epithelial to mesenchymal transition], in Ovary, Cell Line, Tumor (PMID 34380243)
- mono-(2-ethylhexyl)phthalate results in increased positive regulation of estradiol secretion, in Placenta, Cell Line, Tumor (PMID 31771930)
- mono-(2-ethylhexyl)phthalate results in increased positive regulation of ferroptosis, in Kidney Tubules, Proximal, Cell Line (PMID 36696656)
- zinc protoporphyrin inhibits the reaction [mono-(2-ethylhexyl)phthalate results in increased positive regulation of ferroptosis], in Kidney Tubules, Proximal, Cell Line (PMID 36696656)
- mono-(2-ethylhexyl)phthalate results in increased positive regulation of gluconeogenesis, in Hep G2 Cells (PMID 31228551)
- mono-(2-ethylhexyl)phthalate results in increased positive regulation of glucose import, in Hep G2 Cells (PMID 36438553)
- [[Diethylhexyl Phthalate results in increased abundance of mono-(2-ethylhexyl)phthalate] which results in increased positive regulation of interleukin-33 production] which results in increased secretion of IL33 protein, in Fetal Blood (PMID 37545493)
- mono-(2-ethylhexyl)phthalate results in increased positive regulation of lipid catabolic process, in Kidney Tubules, Proximal, Cell Line (PMID 36696656)
- zinc protoporphyrin inhibits the reaction [mono-(2-ethylhexyl)phthalate results in increased positive regulation of lipid catabolic process], in Kidney Tubules, Proximal, Cell Line (PMID 36696656)
- [mono-(2-ethylhexyl)phthalate co-treated with Carbonyl Cyanide m-Chlorophenyl Hydrazone] results in increased positive regulation of mitophagy, in Bone Marrow, Epithelial Cells, Cell Line, Tumor, HeLa Cells (PMID 33161305)
- PRKN protein promotes the reaction [[mono-(2-ethylhexyl)phthalate co-treated with Carbonyl Cyanide m-Chlorophenyl Hydrazone] results in increased positive regulation of mitophagy], in Bone Marrow, Epithelial Cells, Cell Line, Tumor, HeLa Cells (PMID 33161305)
- mono-(2-ethylhexyl)phthalate results in increased positive regulation of NLRP3 inflammasome complex assembly, in Endometrium (PMID 33159713)
- mono-(2-ethylhexyl)phthalate results in increased positive regulation of phosphatidylinositol 3-kinase signaling, in Ovary, Cell Line, Tumor (PMID 34380243)
- PIK3CA protein promotes the reaction [mono-(2-ethylhexyl)phthalate results in increased positive regulation of phosphatidylinositol 3-kinase signaling], in Ovary, Cell Line, Tumor (PMID 34380243)
- mono-(2-ethylhexyl)phthalate results in increased positive regulation of progesterone secretion, in Placenta, Cell Line, Tumor (PMID 31771930)
- mono-(2-ethylhexyl)phthalate results in increased positive regulation of protein import into nucleus, in Endothelial Cells, Tumor Cells, Cultured (PMID 31351048)
- [mono-(2-ethylhexyl)phthalate results in increased positive regulation of protein import into nucleus] which affects the localization of YAP1 protein, in Endothelial Cells, Tumor Cells, Cultured (PMID 31351048)
- mono-(2-ethylhexyl)phthalate results in increased positive regulation of pyroptosis, in Endometrium (PMID 33159713)
- Acetylcysteine inhibits the reaction [[mono-(2-ethylhexyl)phthalate co-treated with Carbonyl Cyanide m-Chlorophenyl Hydrazone] results in increased positive regulation of reactive oxygen species biosynthetic process], in Bone Marrow, Epithelial Cells, Cell Line, Tumor, HeLa Cells (PMID 33161305)
- FOXO3 protein inhibits the reaction [mono-(2-ethylhexyl)phthalate results in increased positive regulation of reactive oxygen species biosynthetic process], in Heart, Heart Ventricles, Myocytes, Cardiac, Cell Line (PMID 33029813)
- [mono-(2-ethylhexyl)phthalate co-treated with Carbonyl Cyanide m-Chlorophenyl Hydrazone] results in increased positive regulation of reactive oxygen species biosynthetic process, in Bone Marrow, Epithelial Cells, Cell Line, Tumor, HeLa Cells (PMID 33161305)
- mono-(2-ethylhexyl)phthalate results in increased positive regulation of reactive oxygen species biosynthetic process, in Thyroid Epithelial Cells, Cell Line, Transformed (PMID 36005737)
- mono-(2-ethylhexyl)phthalate results in increased positive regulation of reactive oxygen species biosynthetic process, in Kidney Tubules, Proximal, Cell Line (PMID 36696656)
- mono-(2-ethylhexyl)phthalate results in increased positive regulation of reactive oxygen species biosynthetic process, in Hep G2 Cells (PMID 36438553)
- mono-(2-ethylhexyl)phthalate results in increased positive regulation of reactive oxygen species biosynthetic process, in Embryo, Mammalian, Kidney, Cell Line, Transformed (PMID 33120273)
- mono-(2-ethylhexyl)phthalate results in increased positive regulation of reactive oxygen species biosynthetic process, in Heart, Heart Ventricles, Myocytes, Cardiac, Cell Line (PMID 33029813)
- RSL3 compound promotes the reaction [mono-(2-ethylhexyl)phthalate results in increased positive regulation of reactive oxygen species biosynthetic process], in Hep G2 Cells (PMID 36438553)
- zinc protoporphyrin inhibits the reaction [mono-(2-ethylhexyl)phthalate results in increased positive regulation of reactive oxygen species biosynthetic process], in Kidney Tubules, Proximal, Cell Line (PMID 36696656)
- mono-(2-ethylhexyl)phthalate results in increased positive regulation of response to endoplasmic reticulum stress, in Thyroid Epithelial Cells, Cell Line, Transformed (PMID 36005737)
- mono-(2-ethylhexyl)phthalate results in increased positive regulation of response to oxidative stress, in Embryo, Mammalian, Kidney, Cell Line, Transformed (PMID 33120273)
- mono-(2-ethylhexyl)phthalate results in increased positive regulation of smoothened signaling pathway, in Prostate, Cell Line, Tumor (PMID 26710974)
- [[Diethylhexyl Phthalate results in increased abundance of mono-(2-ethylhexyl)phthalate] which affects positive regulation of thyroid hormone generation] which results in increased abundance of Thyroxine, in Serum (PMID 34708313)
- mono-(2-ethylhexyl)phthalate results in increased positive regulation of triglyceride biosynthetic process, in Hep G2 Cells (PMID 31004931)
- 2-chloro-5-nitrobenzanilide inhibits the reaction [mono-(2-ethylhexyl)phthalate results in decreased positive regulation of trophoblast cell migration], in Trophoblasts, Cell Line, Transformed (PMID 28416457)
- mifobate inhibits the reaction [mono-(2-ethylhexyl)phthalate results in decreased positive regulation of trophoblast cell migration], in Trophoblasts, Cell Line, Transformed (PMID 28416457)
- mono-(2-ethylhexyl)phthalate results in decreased positive regulation of trophoblast cell migration, in Trophoblasts, Cell Line, Transformed (PMID 28416457)
- PPARG mRNA promotes the reaction [mono-(2-ethylhexyl)phthalate results in decreased positive regulation of trophoblast cell migration], in Trophoblasts, Cell Line, Transformed (PMID 28416457)
- mono-(2-ethylhexyl)phthalate affects protein import into nucleus, in Trophoblasts, Cells, Cultured (PMID 26751383)
- [mono-(2-ethylhexyl)phthalate affects protein import into nucleus] which results in increased import of NFKB2 protein, in Trophoblasts, Cells, Cultured (PMID 26751383)
- [mono-(2-ethylhexyl)phthalate affects protein import into nucleus] which results in increased import of RELB protein, in Trophoblasts, Cells, Cultured (PMID 26751383)
- mono-(2-ethylhexyl)phthalate results in increased reactive oxygen species biosynthetic process, in Placenta, Cell Line, Transformed (PMID 26597031)
- gingerol inhibits the reaction [[mono-(2-ethylhexyl)phthalate affects reactive oxygen species metabolic process] which results in increased abundance of Reactive Oxygen Species], in Human Umbilical Vein Endothelial Cells, Intracellular Space (PMID 28988496)
- mono-(2-ethylhexyl)phthalate affects reactive oxygen species metabolic process, in Human Umbilical Vein Endothelial Cells, Intracellular Space (PMID 28988496)
- [mono-(2-ethylhexyl)phthalate affects reactive oxygen species metabolic process] which results in increased abundance of Reactive Oxygen Species, in Human Umbilical Vein Endothelial Cells, Intracellular Space (PMID 28988496)
- mono-(2-ethylhexyl)phthalate results in increased reactive oxygen species metabolic process, in Human Umbilical Vein Endothelial Cells, Intracellular Space (PMID 24836450)
- [mono-(2-ethylhexyl)phthalate results in increased reactive oxygen species metabolic process] which results in increased abundance of Reactive Oxygen Species, in Human Umbilical Vein Endothelial Cells, Intracellular Space (PMID 24836450)
- [[Endocrine Disruptors results in increased abundance of mono-(2-ethylhexyl)phthalate] which affects the methylation of MIR1246 gene] which affects regulation of blood pressure, in Blood (PMID 32916427)
- [[Diethylhexyl Phthalate results in increased abundance of mono-(2-ethylhexyl)phthalate] which affects regulation of cholesterol metabolic process] which affects the abundance of Cholesterol, in Serum (PMID 37093692)
- gingerol inhibits the reaction [mono-(2-ethylhexyl)phthalate affects regulation of mitochondrial membrane potential], in Human Umbilical Vein Endothelial Cells, Mitochondria (PMID 28988496)
- mono-(2-ethylhexyl)phthalate affects regulation of mitochondrial membrane potential, in Human Umbilical Vein Endothelial Cells, Mitochondria (PMID 24836450, 28988496)
- [Diethylhexyl Phthalate results in increased abundance of mono-(2-ethylhexyl)phthalate] which affects regulation of ncRNA transcription, in Semen, Extracellular Vesicles (PMID 37003585)
- mono-(2-ethylhexyl)phthalate results in increased regulation of Rap protein signal transduction, in Thyroid Gland, Thyroid Epithelial Cells, Cell Line, Transformed (PMID 38522500)
- mono-(2-ethylhexyl)phthalate results in decreased respiratory system process, in Lung (PMID 27852937)
- gingerol inhibits the reaction [mono-(2-ethylhexyl)phthalate results in decreased superoxide dismutase activity], in Human Umbilical Vein Endothelial Cells (PMID 28988496)
- mono-(2-ethylhexyl)phthalate results in decreased superoxide dismutase activity, in Liver, Cell Line (PMID 24706461)
- mono-(2-ethylhexyl)phthalate results in decreased superoxide dismutase activity, in Human Umbilical Vein Endothelial Cells (PMID 28988496)
- mono-(2-ethylhexyl)phthalate results in increased superoxide dismutase activity, in Human Umbilical Vein Endothelial Cells (PMID 24836450)
- [mono-(2-ethylhexyl)phthalate results in decreased testosterone secretion] which results in decreased abundance of Testosterone, in Serum (PMID 24945889)
- mono-(2-ethylhexyl)phthalate affects thyroid hormone metabolic process, in Plasma (PMID 27152641)
- [[Endocrine Disruptors results in increased abundance of mono-(2-ethylhexyl)phthalate] which affects the methylation of PYY 5' UTR] which affects triglyceride metabolic process, in Blood (PMID 32916427)
- mono-(2-ethylhexyl)phthalate affects triglyceride metabolic process, in Adipocytes (PMID 22017230)
- [mono-(2-ethylhexyl)phthalate affects triglyceride metabolic process] which results in increased abundance of Triglycerides, in Adipocytes (PMID 22017230)
- [Diclofenac results in decreased xenobiotic glucuronidation] which results in decreased glucuronidation of mono-(2-ethylhexyl)phthalate, in Microsomes, Liver (PMID 27071666)
- [Diclofenac results in decreased xenobiotic glucuronidation] which results in decreased glucuronidation of mono-(2-ethylhexyl)phthalate, in Intestines, Microsomes (PMID 27071666)
- [Raloxifene Hydrochloride results in decreased xenobiotic glucuronidation] which results in decreased glucuronidation of mono-(2-ethylhexyl)phthalate, in Microsomes, Liver (PMID 27071666)
- [Raloxifene Hydrochloride results in decreased xenobiotic glucuronidation] which results in decreased glucuronidation of mono-(2-ethylhexyl)phthalate, in Intestines, Microsomes (PMID 27071666)
